Left side:
- 5-O-(ADP-D-ribosyl)-L-glutamyl-[protein]: GENERIC:15089; reactive part 5-O-(ADP-D-ribosyl)-L-glutamate residue (CHEBI:142540)
- H2O [water]: CHEBI:15377; formula H2O, charge 0; SMILES O
Right side:
- L-glutamyl-[protein]: GENERIC:10208; reactive part L-glutamate residue (CHEBI:29973)
- ADP-D-ribose [ADP-D-ribose(2−)]: CHEBI:57967; formula C15H21N5O14P2, charge -2; SMILES Nc1ncnc2c1ncn2[C@@H]1O[C@H](COP(=O)([O-])OP(=O)([O-])OC[C@H]2OC(O)[C@H](O)[C@@H]2O)[C@@H](O)[C@H]1O
- H(+) [hydron]: CHEBI:15378; formula H, charge 1; SMILES [H+]
Reaction SMILES (left to right): *N[C@@H](CCC(=O)OC1O[C@H](COP(=O)([O-])OP(=O)([O-])OC[C@H]2O[C@@H](N3C=NC4=C3N=CN=C4N)[C@H](O)[C@@H]2O)[C@@H](O)[C@H]1O)C(*)=O.[H]O[H]>>*N[C@@H](CCC(=O)[O-])C(*)=O.NC1=C2/N=C\N([C@@H]3O[C@H](COP(=O)([O-])OP(=O)([O-])OC[C@H]4OC(O)[C@H](O)[C@@H]4O)[C@@H](O)[C@H]3O)C2=NC=N1.[H+]
Status: approved, chemically balanced.

Enzymes curated in Swiss-Prot (126 proteins, 95 organisms):
- Archaeoglobus fulgidus (strain ATCC 49558 / DSM 4304 / JCM 9628 / NBRC 100126 / VC-16): AF_1521, ADP-ribose glycohydrolase AF_1521 (O28751; physiological direction left-to-right; experimental; PMID:23474712, PMID:23474714)
- Chikungunya virus (strain S27-African prototype) (CHIKV): Polyprotein P1234 (Q8JUX6; physiological direction left-to-right; experimental; PMID:28143925, PMID:28150709)
- Fusarium oxysporum f. sp. cubense: mfs1, Probable bifunctional ADP-ribose hydrolase/ADP-ribosyltransferase (A0A559KX76; experimental; PMID:39270823)
- Hepatitis E virus genotype 1 (isolate Human/Pakistan/Sar-55) (HEV-1): ORF1, Non-structural polyprotein pORF1 (P33424; experimental; PMID:27440879)
- Homo sapiens (Human): MACROD2, ADP-ribose glycohydrolase MACROD2 (A1Z1Q3; physiological direction left-to-right; experimental; PMID:23474712, PMID:23474714); MACROD1, ADP-ribose glycohydrolase MACROD1 (Q9BQ69; physiological direction left-to-right; experimental; PMID:23474712, PMID:23474714); OARD1, ADP-ribose glycohydrolase OARD1 (Q9Y530; physiological direction left-to-right; experimental; PMID:23474714, PMID:23481255)
- Human coronavirus 229E (HCoV-229E): 1a, Replicase polyprotein 1a (P0C6U2; physiological direction left-to-right; experimental; PMID:37242344); rep, Replicase polyprotein 1ab (P0C6X1; physiological direction left-to-right; experimental; PMID:37242344)
- Methanobrevibacter oralis: MBORA_13990, Protein-ADP-ribose hydrolase (A0A166ACJ5; experimental; PMID:39270823)
- Rubella virus (RUBV): NSP, Non-structural polyprotein p200 (G3M8F4; experimental; PMID:38289106)
- Sindbis virus (SINV): Polyprotein P1234 (P03317; physiological direction left-to-right; experimental; PMID:28150709)
- Streptococcus pyogenes serotype M5 (strain Manfredo): SpyM50868, Protein-ADP-ribose hydrolase (P0DN70; experimental; PMID:39270823)
- Venezuelan equine encephalitis virus (strain Trinidad donkey) (VEEV): Polyprotein P1234 (P27282; physiological direction left-to-right; experimental; PMID:27440879, PMID:28150709)
- Alphavirus salmon subtype 1 (SAV1) (Salmon pancreas disease virus subtype 1): Polyprotein P1234 (Q8JJX1; physiological direction left-to-right; by similarity)
- Alphavirus salmon subtype 2 (SAV2) (Sleeping disease virus): Polyprotein P1234 (Q8QL53; physiological direction left-to-right; by similarity)
- Aura virus (AURAV): Polyprotein P1234 (Q86924; physiological direction left-to-right; by similarity)
- Avian hepatitis E virus (isolate Chicken/California/Meng) (AHEV): ORF1, Non-structural polyprotein pORF1 (Q6QLN1; by similarity)
- Avian infectious bronchitis virus (strain Beaudette CK) (IBV): 1a, Replicase polyprotein 1a (P0C6V4; physiological direction left-to-right; by similarity); rep, Replicase polyprotein 1ab (P0C6Y2; physiological direction left-to-right; by similarity)
- Avian infectious bronchitis virus (strain Beaudette) (IBV): 1a, Replicase polyprotein 1a (P0C6V3; physiological direction left-to-right; by similarity); rep, Replicase polyprotein 1ab (P0C6Y1; physiological direction left-to-right; by similarity)
- Avian infectious bronchitis virus (strain M41) (IBV): 1a, Replicase polyprotein 1a (P0C6V5; physiological direction left-to-right; by similarity); rep, Replicase polyprotein 1ab (P0C6Y3; physiological direction left-to-right; by similarity)
- Barmah forest virus (BFV): Polyprotein P1234 (P87515; physiological direction left-to-right; by similarity)
- Bat coronavirus 133/2005 (BtCoV) (BtCoV/133/2005): 1a, Replicase polyprotein 1a (P0C6F7; physiological direction left-to-right; by similarity); rep, Replicase polyprotein 1ab (P0C6W1; physiological direction left-to-right; by similarity)
- Bat coronavirus 279/2005 (BtCoV) (BtCoV/279/2005): 1a, Replicase polyprotein 1a (P0C6F5; physiological direction left-to-right; by similarity); rep, Replicase polyprotein 1ab (P0C6V9; physiological direction left-to-right; by similarity)
- Bat coronavirus 512/2005 (BtCoV) (BtCoV/512/2005): rep, Replicase polyprotein 1ab (P0C6W0; physiological direction left-to-right; by similarity)
- Bat coronavirus HKU3 (BtCoV) (SARS-like coronavirus HKU3): 1a, Replicase polyprotein 1a (P0C6F8; physiological direction left-to-right; by similarity); rep, Replicase polyprotein 1ab (P0C6W2; physiological direction left-to-right; by similarity)
- Bat coronavirus HKU4 (BtCoV) (BtCoV/HKU4/2004): 1a, Replicase polyprotein 1a (P0C6T4; physiological direction left-to-right; by similarity); rep, Replicase polyprotein 1ab (P0C6W3; physiological direction left-to-right; by similarity)
- Bat coronavirus HKU5 (BtCoV) (BtCoV/HKU5/2004): 1a, Replicase polyprotein 1a (P0C6T5; physiological direction left-to-right; by similarity); rep, Replicase polyprotein 1ab (P0C6W4; physiological direction left-to-right; by similarity)
- Bat coronavirus HKU9 (BtCoV) (BtCoV/HKU9): 1a, Replicase polyprotein 1a (P0C6T6; physiological direction left-to-right; by similarity); rep, Replicase polyprotein 1ab (P0C6W5; physiological direction left-to-right; by similarity)
- Bat coronavirus Rp3/2004 (BtCoV/Rp3/2004) (SARS-like coronavirus Rp3): 1a, Replicase polyprotein 1a (P0C6T7; physiological direction left-to-right; by similarity); rep, Replicase polyprotein 1ab (P0C6W6; physiological direction left-to-right; by similarity)
- Bebaru virus (BEBV): Polyprotein P1234 (H6STZ4; physiological direction left-to-right; by similarity)
- Bos taurus (Bovine): OARD1, ADP-ribose glycohydrolase OARD1 (Q1LZ74; by similarity); MACROD1, ADP-ribose glycohydrolase MACROD1 (Q2KHU5; by similarity)
- Bovine coronavirus (strain 98TXSF-110-ENT) (BCoV-ENT) (BCV): 1a, Replicase polyprotein 1a (P0C6T8; physiological direction left-to-right; by similarity); rep, Replicase polyprotein 1ab (P0C6W7; physiological direction left-to-right; by similarity)
- Bovine coronavirus (strain 98TXSF-110-LUN) (BCoV-LUN) (BCV): 1a, Replicase polyprotein 1a (P0C6T9; physiological direction left-to-right; by similarity); rep, Replicase polyprotein 1ab (P0C6W8; physiological direction left-to-right; by similarity)
- Bovine coronavirus (strain Mebus) (BCoV) (BCV): 1a, Replicase polyprotein 1a (P0C6U0; physiological direction left-to-right; by similarity); rep, Replicase polyprotein 1ab (P0C6W9; physiological direction left-to-right; by similarity)
- Bovine coronavirus (strain Quebec) (BCoV) (BCV): 1a, Replicase polyprotein 1a (P0C6U1; physiological direction left-to-right; by similarity); rep, Replicase polyprotein 1ab (P0C6X0; physiological direction left-to-right; by similarity)
- Buggy Creek virus (BUGCV): Polyprotein P1234 (H6STZ6; physiological direction left-to-right; by similarity)
- Chikungunya virus (strain 37997) (CHIKV): Polyprotein P1234 (Q5XXP4; physiological direction left-to-right; by similarity)
- Eastern equine encephalitis virus (EEEV) (Eastern equine encephalomyelitis virus): Polyprotein P1234 (Q66580; physiological direction left-to-right; by similarity)
- Eastern equine encephalitis virus (strain Florida 91-469) (EEEV) (Eastern equine encephalomyelitis virus): Polyprotein P1234 (Q4QXJ8; physiological direction left-to-right; by similarity)
- Eastern equine encephalitis virus (strain PE-0.0155) (EEEV) (Eastern equine encephalomyelitis virus): Polyprotein P1234 (Q306W6; physiological direction left-to-right; by similarity)
- Eastern equine encephalitis virus (strain PE-3.0815) (EEEV) (Eastern equine encephalomyelitis virus): Polyprotein P1234 (Q306W8; physiological direction left-to-right; by similarity)
- Eidolon helvum bat coronavirus CMR704-P12 (Ei-BatCoV_C704): rep, Replicase polyprotein 1ab (A0A2Z4EVM4; physiological direction left-to-right; by similarity)
- Eilat virus (EILV): Polyprotein P1234 (J9U6E6; physiological direction left-to-right; by similarity)
- Feline coronavirus (strain FIPV WSU-79/1146) (FCoV): rep, Replicase polyprotein 1ab (Q98VG9; physiological direction left-to-right; by similarity)
- Getah virus (GETV): Polyprotein P1234 (Q5Y389; physiological direction left-to-right; by similarity)
- Hepatitis E virus genotype 1 (isolate Human/Burma) (HEV-1): ORF1, Non-structural polyprotein pORF1 (P29324; by similarity)
- Hepatitis E virus genotype 1 (isolate Human/China/HeBei/1987) (HEV): ORF1, Non-structural polyprotein pORF1 (Q81862; by similarity)
- Hepatitis E virus genotype 1 (isolate Human/India/Hyderabad) (HEV-1): ORF1, Non-structural polyprotein pORF1 (Q9WC28; by similarity)
- Hepatitis E virus genotype 1 (isolate Human/Myanmar/HEVNE8L) (HEV-1): ORF1, Non-structural polyprotein pORF1 (Q04610; by similarity)
- Hepatitis E virus genotype 2 (isolate Human/Mexico) (HEV-2): ORF1, Non-structural polyprotein pORF1 (Q03495; by similarity)
- Hepatitis E virus genotype 3 (isolate Human/United States/US2) (HEV-3): ORF1, Non-structural polyprotein pORF1 (Q9YLR1; by similarity)
- Hepatitis E virus genotype 3 (isolate Swine/United States/swUS1) (HEV-3) (Hepatitis E virus genotype 3 (isolate Swine/United States/Meng)): ORF1, Non-structural polyprotein pORF1 (Q6J8G2; by similarity)
- Hepatitis E virus genotype 4 (isolate Human/China/T1) (HEV-4) (Hepatitis E virus genotype 4 (isolate Human/China/Ct1)): ORF1, Non-structural polyprotein pORF1 (Q9IVZ9; by similarity)
- Human coronavirus HKU1 (isolate N1) (HCoV-HKU1): 1a, Replicase polyprotein 1a (P0C6U3; physiological direction left-to-right; by similarity); rep, Replicase polyprotein 1ab (P0C6X2; physiological direction left-to-right; by similarity)
- Human coronavirus HKU1 (isolate N2) (HCoV-HKU1): 1a, Replicase polyprotein 1a (P0C6U4; physiological direction left-to-right; by similarity); rep, Replicase polyprotein 1ab (P0C6X3; physiological direction left-to-right; by similarity)
- Human coronavirus HKU1 (isolate N5) (HCoV-HKU1): 1a, Replicase polyprotein 1a (P0C6U5; physiological direction left-to-right; by similarity); rep, Replicase polyprotein 1ab (P0C6X4; physiological direction left-to-right; by similarity)
- Human coronavirus NL63 (HCoV-NL63): rep, Replicase polyprotein 1ab (P0C6X5; physiological direction left-to-right; by similarity)
- Human coronavirus OC43 (HCoV-OC43): 1a, Replicase polyprotein 1a (P0C6U7; physiological direction left-to-right; by similarity); rep, Replicase polyprotein 1ab (P0C6X6; physiological direction left-to-right; by similarity)
- Mayaro virus (strain Brazil) (MAYV): Polyprotein P1234 (Q8QZ73; physiological direction left-to-right; by similarity)
- Middelburg virus: Polyprotein nsP1234 (P03318; physiological direction left-to-right; by similarity)
- Middle East respiratory syndrome-related coronavirus (isolate United Kingdom/H123990006/2012) (MERS-CoV) (Betacoronavirus England 1): 1a, Replicase polyprotein 1a (K9N638; physiological direction left-to-right; by similarity); rep, Replicase polyprotein 1ab (K9N7C7; physiological direction left-to-right; by similarity)
- Murine coronavirus (strain 2) (MHV-2) (Murine hepatitis virus): 1a, Replicase polyprotein 1a (P0C6U9; physiological direction left-to-right; by similarity); rep, Replicase polyprotein 1ab (P0C6X8; physiological direction left-to-right; by similarity)
- Murine coronavirus (strain A59) (MHV-A59) (Murine hepatitis virus): 1a, Replicase polyprotein 1a (P0C6V0; physiological direction left-to-right; by similarity); rep, Replicase polyprotein 1ab (P0C6X9; physiological direction left-to-right; by similarity)
- Murine coronavirus (strain JHM) (MHV-JHM) (Murine hepatitis virus): 1a, Replicase polyprotein 1a (P0C6V1; physiological direction left-to-right; by similarity); rep, Replicase polyprotein 1ab (P0C6Y0; physiological direction left-to-right; by similarity)
- Mus musculus (Mouse): Macrod2, ADP-ribose glycohydrolase MACROD2 (Q3UYG8; by similarity); Oard1, ADP-ribose glycohydrolase OARD1 (Q8R5F3; by similarity); Macrod1, ADP-ribose glycohydrolase MACROD1 (Q922B1; by similarity)
- Ndumu virus (NDUV): Polyprotein P1234 (H6SU00; physiological direction left-to-right; by similarity)
- O'nyong-nyong virus (strain Gulu) (ONNV): Polyprotein P1234 (P13886; physiological direction left-to-right; by similarity)
- O'nyong-nyong virus (strain Igbo Ora) (ONNV) (Igbo Ora virus): Polyprotein P1234 (O90370; physiological direction left-to-right; by similarity)
- O'nyong-nyong virus (strain SG650) (ONNV): Polyprotein P1234 (O90368; physiological direction left-to-right; by similarity)
- Pacific salmon nidovirus (PsNV): rep, Replicase polyprotein 1ab (A0AAE6IRP8; physiological direction left-to-right; by similarity)
- Porcine epidemic diarrhea virus (strain CV777) (PEDV): 1a, Replicase polyprotein 1a (P0C6V6; physiological direction left-to-right; by similarity); rep, Replicase polyprotein 1ab (P0C6Y4; physiological direction left-to-right; by similarity)
- Porcine transmissible gastroenteritis coronavirus (strain Purdue) (TGEV): rep, Replicase polyprotein 1ab (P0C6Y5; physiological direction left-to-right; by similarity)
- Rattus norvegicus (Rat): Macrod1, ADP-ribose glycohydrolase MACROD1 (Q8K4G6; by similarity)
- Ross river virus (strain NB5092) (RRV): Polyprotein P1234 (P13887; physiological direction left-to-right; by similarity)
- Ross river virus (strain T48) (RRV): Polyprotein nsP1234 (P13888; physiological direction left-to-right; by similarity)
- Rubella virus (strain BRD1) (RUBV): Non-structural polyprotein p200 (Q6X2U4; by similarity)
- Rubella virus (strain BRDII) (RUBV): Non-structural polyprotein p200 (Q6X2U2; by similarity)
- Rubella virus (strain Cendehill) (RUBV): Non-structural polyprotein p200 (Q9J6K9; by similarity)
- Rubella virus (strain M33) (RUBV): Non-structural polyprotein p200 (Q86500; by similarity)
- Rubella virus (strain RA27/3 vaccine) (RUBV): Non-structural polyprotein p200 (O40955; by similarity)
- Rubella virus (strain RN-UK86) (RUBV): Non-structural polyprotein p200 (Q8BCR0; by similarity)
- Rubella virus (strain TO-336 vaccine) (RUBV): Non-structural polyprotein p200 (Q99IE7; by similarity)
- Rubella virus (strain TO-336) (RUBV): Non-structural polyprotein p200 (Q99IE5; by similarity)
- Rubella virus (strain Therien) (RUBV): Non-structural polyprotein p200 (P13889; by similarity)
- Sagiyama virus (SAGV): Polyprotein P1234 (Q9JGL0; physiological direction left-to-right; by similarity)
- Semliki forest virus (SFV): Polyprotein P1234 (P08411; physiological direction left-to-right; by similarity)
- Severe acute respiratory syndrome coronavirus (SARS-CoV): 1a, Replicase polyprotein 1a (P0C6U8; physiological direction left-to-right; by similarity); rep, Replicase polyprotein 1ab (P0C6X7; physiological direction left-to-right; by similarity)
- Severe acute respiratory syndrome coronavirus 2 (2019-nCoV) (SARS-CoV-2): Replicase polyprotein 1a (P0DTC1; physiological direction left-to-right; curator inference; PMID:32908316, PMID:37242344); rep, Replicase polyprotein 1ab (P0DTD1; physiological direction left-to-right; curator inference; PMID:37242344)
- Sindbis virus subtype Ockelbo (strain Edsbyn 82-5) (OCKV) (Ockelbo virus): Polyprotein P1234 (P27283; physiological direction left-to-right; by similarity)
- Southern elephant seal virus (SESV): Polyprotein P1234 (H6SU02; physiological direction left-to-right; by similarity)
- Venezuelan equine encephalitis virus (VEEV): Polyprotein P1234 (Q8V294; physiological direction left-to-right; by similarity)
- Venezuelan equine encephalitis virus (strain 3880) (VEEV): Polyprotein P1234 (P36327; physiological direction left-to-right; by similarity)
- Venezuelan equine encephalitis virus (strain Mena II) (VEEV): Polyprotein P1234 (Q9WJC7; physiological direction left-to-right; by similarity)
- Venezuelan equine encephalitis virus (strain P676) (VEEV): Polyprotein P1234 (P36328; physiological direction left-to-right; by similarity)
- Western equine encephalitis virus (WEEV): Polyprotein P1234 (P13896; physiological direction left-to-right; by similarity)
- Whataroa virus (WHATV): Polyprotein P1234 (H6SU08; physiological direction left-to-right; by similarity)
- Xenopus laevis (African clawed frog): macrod2, ADP-ribose glycohydrolase MACROD2 (Q6PAV8; by similarity)

Literature: PMID:23481255, PMID:28143925

These participants make up RHEA:58248: 5-O-(ADP-D-ribosyl)-L-glutamyl-[protein] + H2O = L-glutamyl-[protein] + ADP-D-ribose + H(+)
Gene Ontology function: GO:0140293 ADP-ribosylglutamate-[protein] hydrolase activity
